# 2-methoxy-6-polyprenyl-1,4-benzoquinol methylase, mitochondrial (COQ5, UniProt Q5HYK3)

Organism: Homo sapiens
EC: 2.1.1.201

## Function
Methyltransferase required for the conversion of 2-polyprenyl-6-methoxy-1,4-benzoquinol (DDMQH2) to 2-polyprenyl-3-methyl-6-methoxy-1,4-benzoquinol (DMQH2) (By similarity).

## Reactions catalysed
2-Hexaprenyl-6-methoxy-1,4-benzoquinone + S-Adenosylmethionine => 2-Hexaprenyl-3-methyl-6-methoxy-1,4 benzoquinone + S-Adenosylhomocysteine